calmidazolium
organism not stated, Comparative Toxicogenomics Database, MeSH C031938

Effects on cell and tissue processes:
- calmidazolium results in decreased calcium-dependent ATPase activity, in Sarcoplasmic Reticulum (PMID 2962642)
- calmidazolium results in decreased calcium-dependent ATPase activity, in Blood Platelets (PMID 2962642)
- calmidazolium results in decreased calcium ion transport, in Blood Platelets, Microsomes (PMID 2962642)
